# THOMAS_OBE1I-OBE2I/WT_DN

Organism: Arabidopsis thaliana
Source: PlantGSEA

Down-regulated expressed in the obe1i obe2i mutant seedlings when compared to wild type (Table S2 PubmedID:19392692)

Genes (311):
ATCTH AT4G11175 AT1G04420 3xHMG-box2 AT4G34090 EXPA5 AT1G67865 AT1G29500 AT3G05410 XTH32 AT5G66590 AT2G39850 AT1G18360 BEE2 PSRP3/1 AGL87 AT1G74070 AT4G27700 PPD6 NAP1;3 RRF AIF1 ATCSLA09 ARR7 AT1G28100
AT2G31410 AT5G01790 AT1G62780 GHS1 RH39 CEST AT5G45950 AT5G57345 CPSRP54 APT2 AT5G42070 AT2G42220 PnsL3 AT1G13650 VTE1 AT-IE AT4G16155 EXPA11 AT1G73630 AT3G62950 bHLH071 AT4G15660 XTH31 LPA19 AT4G28780
SWEET4 AT5G03120 RFC3 AT1G64370 NHL12 AT1G44000 UGT76E11 AT1G16810 FLN2 ESP CCS AT2G39920 AT2G34620 NdhT BTF3 HTB2 ENODL8 AT5G24240 AT5G08050 RR5 AT2G32640 AT1G69030 AT5G52960 MFP1 AT4G00880
AT3G60290 TOC33 AT1G75190 IAA29 PDCB3 AT1G69523 AT2G20870 PAP3 CYTC6A PKS2 FLA2 STOMAGEN ARR9 AT3G27050 AT5G44680 AT3G15520 AT3G15680 PRE1 CIPK20 rps16 PTAC13 AT5G50915 ISPD FLA8 FAP3
IAA1 AT3G52920 AT2G32500 AT4G39040 AT2G29310 MEE3 RALFL24 ENODL9 AT5G20740 PTAC12 XTH8 AT4G34730 AT3G53990 AT5G12050 AT3G56160 AT4G34760 BRS1 AT4G15690 AT2G21385 AT3G51870 AT5G59350 petG AT2G37990 AT3G55420 IAA5
SQP1 CRF2 AT4G39970 AT1G48100 RGF9 AT4G02850 AT2G24020 AT4G17560 MSRB1 AT2G43560 CHLI2 HTH MYB29 EXPA8 AT1G18060 AT5G01015 SEP4 AT3G61210 PnsL2 XPL1 AT4G24930 AT5G45670 rpl20 AT1G29450 AT1G76450
SAUR63 AT5G06270 AT3G05640 NPSN11 ACT11 AT2G46910 AT2G33180 AT5G64850 MYB34 ADS1 GLYR2 AT3G06035 AT1G49975 NdhL AT4G28025 AT3G13740 AT1G73480 CRK42 AT4G38100 AT1G52510 AT3G26960 AT1G07070 HAT1 AT4G18970 AT2G17972
AT1G50450 LQY1 APL1 SCPL13 AT3G56290 NEET GH9C2 AT2G45820 AT3G10080 AT5G52970 AT3G27360 AT3G21670 BGLU33 AT4G30620 AT5G56710 BGAL8 DGR2 HIS4 AT2G24060 AT2G36885 AT3G61260 AT5G22430 AT4G26790 CER1 AT5G16030
XTH7 AT1G77090 AT2G41950 CCB1 MSRB6 AT1G78170 AT2G18890 NDF5 AT3G21950 AT2G40400 RL6 EXPB1 PDF1B HDT4 HDA3 AT5G18600 AT5G51010 OHP AT1G49500 AT5G48790 CSD2 AT5G16140 ARR15 AT2G45860 AT5G27290
AT1G36390 AT2G43550 AT3G48460 AT2G04039 PnsB4 AT1G54410 AT3G06070 AT5G50100 AT1G69160 RCI2B SECE1 AT5G22390 PnsB3 MYB16 LSF2 TAPX AT1G31690 AT4G12980 PRPL28 AT2G03350 AT3G09540 AT4G29610 PPD5 SAUR23 TCP10
AT1G68780 XTH6 AT2G44860 AT3G48420 AT2G37470 AT1G21350 AT4G19830 CRR3 AT2G42190 UPP AT5G02760 AT5G48900 AT2G40435 CRR41 ERD9 AT1G19450 rpl16 FLA1 AT5G25360 AT2G03420 AT1G26920 AT1G20810 SAUR68 SHY2 ANNAT4
AT2G29180 PnsB5 AT4G32330 AT2G28720 AT2G29290 AT5G54630 ELI3-1 SNG1 CYCP4;1 AT4G02530 AT3G52040 emb1211 AT1G63310 PDLP3 LEA3 AT2G01870 AT5G55220 EXPA10 FLA7 AT2G33250 PSB28 GRP4 TL29 AT4G24750 PnsL1
MES3 CCB4 AT5G47190 AT2G34310 CRR1 rps15 AT3G01960 ARR6 AT1G70200 EXP3 APT3

Collection: Literature
